Glycine, Serine and Threonine metabolism (SABIO-RK pathway)
Class: Amino Acid Metabolism

1. NAD+ + L-Homoserine <-> NADH + H+ + L-Aspartate 4-semialdehyde
2. ATP + L-Homoserine <-> ADP + O-Phospho-L-homoserine
   homoserine kinase (EC 2.7.1.39): Arabidopsis thaliana HSK (Q8L7R2); Escherichia coli thrB (P00547); Methanocaldococcus jannaschii thrB (Q58504)
   activators (+): K+; Mg2+
   inhibitors (-): 2-Amino-3-(phosphonoethyl)thiopropionate; 2-Amino-5-phosphonovalerate; L-Cysteine; L-Homoserine; L-Threonine; O-Phospho-L-serine
3. NADP+ + L-Homoserine <-> H+ + NADPH + L-Aspartate 4-semialdehyde
   homoserine dehydrogenase (EC 1.1.1.3): Arabidopsis thaliana AKHSDH2 (O81852), AKHSDH1 (Q9SA18); Escherichia coli thrA (P00561); Saccharomyces cerevisiae
   activators (+): Alanine; Cysteine; Isoleucine; Serine; Valine
   inhibitors (-): Cysteine; L-Lysine; L-Threonine; Leucine; Threonine
4. L-Homocysteine + Betaine <-> L-Methionine + N,N-Dimethylglycine
   betaine---homocysteine S-methyltransferase (EC 2.1.1.5): Homo sapiens BHMT (Q93088)
   inhibitors (-): 3,3-Dimethylbutanoate; Isovaleric acid
5. L-Serine + L-Homocysteine <-> H2O + L-Cystathionine
   cystathionine beta-synthase (EC 4.2.1.22): Aeropyrum pernix; Homo sapiens CBS (P35520); Rattus norvegicus; Saccharomyces cerevisiae
   activators (+): S-Adenosyl-L-methionine
   cofactors: Pyridoxal phosphate
6. L-Serine + 5,6,7,8-Tetrahydromethanopterin <-> H2O + Glycine + 5,10-Methylenetetrahydromethanopterin
7. NAD+ + (R)-1-Aminopropan-2-ol <-> NADH + H+ + Aminoacetone
8. L-allo-Threonine <-> Glycine + Acetaldehyde
   glycine hydroxymethyltransferase (EC 2.1.2.1): Geobacillus stearothermophilus glyA (Q7SIB6); Oryctolagus cuniculus SHMT1 (P07511); Ovis aries SHMT1 (P35623); Plasmodium vivax A5K8L9; Rattus norvegicus Shmt2 (Q5U3Z7), Shmt1 (Q6TXG7)
   L-allo-threonine aldolase (EC 4.1.2.49): Escherichia coli glyA (P0A825)
   inhibitors (-): Glycine; L-Alanine; L-Cysteine; L-Phenylalanine; L-Serine; L-Threonine; beta-Alanine
   cofactors: Pyridoxal phosphate
9. Acetyl-CoA + L-2,4-Diaminobutanoate <-> Coenzyme A + N-gamma-Acetyldiaminobutyrate
10. Glycine + Acetyl-CoA <-> Coenzyme A + 2-Amino-acetoacetate
   glycine C-acetyltransferase (EC 2.3.1.29): Escherichia coli kbl (P0AB77)
11. Glycine + Acetyl-CoA <-> Coenzyme A + L-2-Amino-3-oxobutanoate
   glycine C-acetyltransferase (EC 2.3.1.29): Thermus thermophilus TTHA1582 (Q5SHZ8)
12. 2 H+ + O2 + Choline + 2 Reduced ferredoxin <-> 2 H2O + 2 Oxidized ferredoxin + Betaine aldehyde
13. ATP + Choline <-> ADP + Choline phosphate
   choline kinase (EC 2.7.1.32): Homo sapiens CHKA (P35790), CHKB (Q9Y259); Rattus norvegicus Chka (Q01134); Secale cereale
   inhibitors (-): Ethanolamine; MN58b
14. O2 + 2 Choline <-> 2 H2O + 2 Betaine aldehyde
   choline dehydrogenase (EC 1.1.99.1): Escherichia coli
15. Choline + Acceptor <-> Reduced acceptor + Betaine aldehyde
16. O2 + Choline <-> H2O2 + Betaine aldehyde
   choline oxidase (EC 1.1.3.17): Arthrobacter globiformis codA (Q7X2H8)
17. L-Serine + (3-Indolyl)-glycerol phosphate <-> D-Glyceraldehyde 3-phosphate + H2O + L-Tryptophan
   tryptophan synthase (EC 4.2.1.20): Escherichia coli trpA (P0A877), trpB (P0A879)
18. L-Serine + (3-Indolyl)-glycerol phosphate <-> H2O + L-Tryptophan + Glyceraldehyde 3-phosphate
   tryptophan synthase (EC 4.2.1.20): Thermotoga maritima
19. ATP + L-Serine + tRNA(Ser) <-> Diphosphate + AMP + L-Seryl-tRNA(Ser)
20. 2-Phosphoglycerate <-> Glycerate 3-phosphate
   phosphoglycerate mutase (2,3-diphosphoglycerate-dependent) (EC 5.4.2.11): Amycolatopsis methanolica A0A076MNR5; Equus caballus; Gallus gallus PGAM1 (Q5ZLN1); Homo sapiens PGAM1 (P18669); Rattus norvegicus Pgam2 (P16290); Saccharomyces cerevisiae GPM1 (P00950); Sus scrofa
   phosphoglycerate mutase (2,3-diphosphoglycerate-independent) (EC 5.4.2.12): Entamoeba histolytica
   activators (+): 2,3-Bisphospho-D-glycerate; 2,3-Bisphosphoglycerate; ADP; Mg2+
   inhibitors (-): 2,3-Bisphosphoglycerate; 2-Phosphoglycolate; KCl; Phosphate
   cofactors: 2,3-Bisphosphoglycerate
21. L-Serine + CDP-1,2-diacylglycerol <-> CMP + Phosphatidylserine
22. ATP + L-Threonine + tRNA(Thr) <-> Diphosphate + AMP + L-Threonyl-tRNA(Thr)
   threonine---tRNA ligase (EC 6.1.1.3): Escherichia coli thrS (P0A8M3), thrS (P0A8M4), thrS (Q8XE27)
23. S-Adenosyl-L-methionine + Phosphatidyl-N-dimethylethanolamine <-> S-Adenosyl-L-homocysteine + Phosphatidylcholine
   phosphatidyl-N-methylethanolamine N-methyltransferase (EC 2.1.1.71): Rattus norvegicus
24. S-Adenosyl-L-methionine + Phosphatidylethanolamine <-> S-Adenosyl-L-homocysteine + Phosphatidyl-N-methylethanolamine
   phosphatidylethanolamine N-methyltransferase (EC 2.1.1.17): Ricinus communis
25. Glycine + S-Adenosyl-L-methionine <-> S-Adenosyl-L-homocysteine + Sarcosine
   glycine N-methyltransferase (EC 2.1.1.20): Homo sapiens GNMT (Q14749); Oryctolagus cuniculus GNMT (Q29513); Rattus norvegicus Gnmt (P13255); Sus scrofa GNMT (Q29555)
26. S-Adenosyl-L-methionine + N,N-Dimethylglycine <-> S-Adenosyl-L-homocysteine + Betaine
27. S-Adenosyl-L-methionine + Guanidinoacetate <-> S-Adenosyl-L-homocysteine + Creatine
   guanidinoacetate N-methyltransferase (EC 2.1.1.2): Rattus norvegicus Gamt (P10868)
   inhibitors (-): Sinefungin
28. S-Adenosyl-L-methionine + Phosphatidyl-N-methylethanolamine <-> S-Adenosyl-L-homocysteine + Phosphatidyl-N-dimethylethanolamine
   phosphatidyl-N-methylethanolamine N-methyltransferase (EC 2.1.1.71): Rattus norvegicus
   phosphoethanolamine N-methyltransferase (EC 2.1.1.103): Caenorhabditis elegans pmt-2 (Q22993)
29. H2O + O-Phospho-L-serine <-> Phosphate + Serine
   N-acylneuraminate-9-phosphatase (EC 3.1.3.29): Homo sapiens NANP (Q8TBE9)
   acid phosphatase (EC 3.1.3.2): Lupinus luteus
30. 2-Oxoglutarate + O-Phospho-L-serine <-> L-Glutamate + 3-Phosphohydroxypyruvate
   phosphoserine transaminase (EC 2.6.1.52): Arabidopsis thaliana; Entamoeba histolytica; Escherichia coli serC (P23721); Homo sapiens PSAT1 (Q9Y617); Spinacia oleracea
   cofactors: Pyridoxal phosphate
31. H2O + O-Phospho-L-serine <-> Phosphate + L-Serine
   phosphoserine phosphatase (EC 3.1.3.3): Escherichia coli serB (P0AGB0); Rattus norvegicus Psph (Q5M819); Thermus thermophilus TT_C1695 (Q72H00)
   cofactors: Mg2+
32. H2O + Sarcosine + Acceptor <-> Glycine + Formaldehyde + Reduced acceptor
33. H2O + Acceptor + N,N-Dimethylglycine <-> Formaldehyde + Sarcosine + Reduced acceptor
34. L-Serine + Sulfide <-> H2O + L-Cysteine
   cystathionine beta-synthase (EC 4.2.1.22): Aeropyrum pernix; Trypanosoma cruzi CBS5 (Q9BH24), CBS6 (Q9BKB2)
35. ATP + L-Aspartate <-> ADP + 4-Phospho-L-aspartate
   aspartate kinase (EC 2.7.2.4): Arabidopsis thaliana AK2 (O23653), AKHSDH2 (O81852), AK1 (Q9LYU8), AK3 (Q9S702), AKHSDH1 (Q9SA18); Daucus carota P37142; Escherichia coli thrA (P00561), lysC (P08660); Pseudomonas stutzeri ask (A4VFY3), lysC (A4VJB4); Saccharomyces cerevisiae HOM3 (P10869); Streptococcus mutans; Thermus thermophilus ask (P61489)
   activators (+): Alanine; Cysteine; Isoleucine; Leucine; Serine; Valine
   inhibitors (-): KCl; L-Lysine; L-Threonine; Leucine; Lysine; NaCl; S-Adenosyl-L-methionine; Threonine
36. Glycine + Succinyl-CoA <-> Coenzyme A + 2-Amino-3-oxoadipate
37. Glycine + Succinyl-CoA <-> Coenzyme A + CO2 + 5-Aminolevulinate
38. H2O + Glycine + 2 Ferricytochrome c <-> NH3 + Glyoxylate + 2 Ferrocytochrome c
39. ATP + Glycine + tRNA(Gly) <-> Diphosphate + AMP + Glycyl-tRNA(Gly)
   glycine---tRNA ligase (EC 6.1.1.14): Homo sapiens GARS1 (P41250)
40. Glycine + L-Arginine <-> L-Ornithine + Guanidinoacetate
   glycine amidinotransferase (EC 2.1.4.1): Homo sapiens GATM (P50440); Rattus norvegicus
41. D-Serine + Arginine <-> Ornithine + Lombricine
42. L-Glutamate + L-Aspartate 4-semialdehyde <-> 2-Oxoglutarate + L-2,4-Diaminobutanoate
   diaminobutyrate---2-oxoglutarate transaminase (EC 2.6.1.76): Pseudomonas aeruginosa pvdH (Q9I168)
43. Phosphate + NADP+ + L-Aspartate 4-semialdehyde <-> H+ + NADPH + 4-Phospho-L-aspartate
   aspartate-semialdehyde dehydrogenase (EC 1.2.1.11): Arabidopsis thaliana; Bacillus subtilis; Escherichia coli asd (P0A9Q9); Haemophilus influenzae asd (P44801); Methanocaldococcus jannaschii; Mycobacterium tuberculosis asd (P9WNX5); Pseudomonas aeruginosa asd (Q51344); Vibrio cholerae asd2 (P23247), asd1 (Q9KQG2)
44. H2O + O-Phospho-L-homoserine <-> Phosphate + L-Threonine
   threonine synthase (EC 4.2.3.1): Arabidopsis thaliana TS1 (Q9S7B5); Beta vulgaris; Escherichia coli thrC (P00934)
   activators (+): 5'-Amino-5'-deoxyadenosine; 5'-Deoxy-5'-(methylthio)adenosine; S-Adenosyl-L-ethionine; S-Adenosyl-L-methionine; Sinefungin
   inhibitors (-): (E)-2-Amino-5-phosphono-3-pentenoic acid; (E)-2-Amino-5-phosphono-4-pentenoic acid; (Z)-2-Amino-5-phosphono-3-pentenoic acid; 2-Amino-3-[(phosphonomethyl)amino]propanoic acid; AMP; Cysteine; L-2,3-Methanohomoserine phosphate; L-2-Amino-3-[(phosphonomethyl)thio]propanoic acid; O-Phospho-4-hydroxy-L-threonine
   cofactors: Pyridoxal phosphate
45. H2O + O2 + N,N-Dimethylglycine <-> H2O2 + Formaldehyde + Sarcosine
   dimethylglycine oxidase (EC 1.5.3.10): Arthrobacter globiformis dmg (Q9AGP8)
46. H2O + L-Cystathionine <-> L-Cysteine + NH3 + 2-Oxobutyrate
   cystathionine gamma-lyase (EC 4.4.1.1): Bacillus subtilis mccB (O05394); Homo sapiens CTH (P32929); Mus musculus Cth (Q8VCN5)
   inhibitors (-): Aminoethoxyvinylglycine; beta,beta,beta-Trifluoroalanine
   cofactors: Pyridoxal phosphate
47. H2O + Glycine + 5,10-Methylenetetrahydrofolate <-> L-Serine + 5,6,7,8-Tetrahydrofolate
   glycine hydroxymethyltransferase (EC 2.1.2.1): Arabidopsis thaliana SHM4 (O23254), SHM2 (Q94C74), SHM3 (Q94JQ3); Bombyx mori 692975 (Q2F5L3); Escherichia coli glyA (P0A825); Geobacillus stearothermophilus glyA (Q7SIB6); Glycine max; Homo sapiens SHMT1 (P34896), SHMT2 (P34897); Macaca radiata; Oryctolagus cuniculus SHMT1 (P07511); Ovis aries SHMT1 (P35623); Plasmodium falciparum SHMT (Q8I566); Plasmodium vivax A5K8L9; Rattus norvegicus Shmt2 (Q5U3Z7), Shmt1 (Q6TXG7); Trypanosoma cruzi V5BBD6; Vigna radiata
   activators (+): L-Lysine; L-Methionine; NADH; Thiamine monophosphate
   inhibitors (-): 5,10-Methenyltetrahydrofolate; 5-Methyltetrahydrofolate; AMP; ATP; Aminopterin; Cycloserine; Dichloromethotrexate; Folate; Glycine; Methotrexate
   cofactors: Pyridoxal phosphate
48. Glycine + 2-Oxoglutarate <-> L-Glutamate + Glyoxylate
   glycine transaminase (EC 2.6.1.4): Arabidopsis thaliana GGAT1 (Q9LR30), GGAT2 (Q9S7E9)
   kynurenine---oxoglutarate transaminase (EC 2.6.1.7): Homo sapiens AADAT (Q8N5Z0)
   cofactors: Pyridoxal phosphate
49. H2O + Glycine + O2 <-> NH3 + Glyoxylate + H2O2
   glycine oxidase (EC 1.4.3.19): Bacillus subtilis thiO (O31616)
   L-amino-acid oxidase (EC 1.4.3.2): Ophiophagus hannah
50. Glycine + Lipoylprotein <-> CO2 + S-Aminomethyldihydrolipoylprotein
   glycine dehydrogenase (decarboxylating) (EC 1.4.4.2): Gallus gallus GCSH (P11183), GLDC (P15505); Rattus norvegicus Q9WUP5
   inhibitors (-): Methylamine
   cofactors: Pyridoxal phosphate
51. H2O + O2 + Aminoacetone <-> NH3 + H2O2 + Methylglyoxal
52. CO2 + Aminoacetone <-> L-2-Amino-3-oxobutanoate
53. N-gamma-Acetyldiaminobutyrate <-> H2O + Ectoine
54. H2O + O2 + Betaine aldehyde <-> H2O2 + Betaine
   choline oxidase (EC 1.1.3.17): Arthrobacter globiformis codA (Q7X2H8)
   choline dehydrogenase (EC 1.1.99.1): Escherichia coli
55. NAD+ + H2O + Betaine aldehyde <-> NADH + H+ + Betaine
   aldehyde dehydrogenase (NAD+) (EC 1.2.1.3): Homo sapiens ALDH9A1 (P49189); Rattus norvegicus Aldh9a1 (Q9JLJ3)
   aminobutyraldehyde dehydrogenase (EC 1.2.1.19): Escherichia coli patD (P77674)
   betaine-aldehyde dehydrogenase (EC 1.2.1.8): Escherichia coli; Homo sapiens ALDH7A1 (P49419); Rattus norvegicus
56. H2O + FAD + Betaine aldehyde <-> FADH2 + Betaine
57. H2O + NADP+ + Betaine aldehyde <-> H+ + NADPH + Betaine
   aminobutyraldehyde dehydrogenase (EC 1.2.1.19): Escherichia coli patD (P77674)
   betaine-aldehyde dehydrogenase (EC 1.2.1.8): Escherichia coli
58. Glycerate 3-phosphate + H2O <-> Phosphate + Glycerate
   N-acylneuraminate-9-phosphatase (EC 3.1.3.29): Homo sapiens NANP (Q8TBE9)
59. Glycerate 3-phosphate + H2O <-> Phosphate + D-Glycerate
   acid phosphatase (EC 3.1.3.2): Lupinus luteus; Solanum lycopersicum P83379
60. Glycerate 3-phosphate + NAD+ <-> NADH + H+ + 3-Phosphohydroxypyruvate
   phosphoglycerate dehydrogenase (EC 1.1.1.95): Escherichia coli serA (P0A9T0); Homo sapiens
   inhibitors (-): Serine
61. Phosphatidylserine <-> CO2 + Phosphatidylethanolamine
   phosphatidylserine decarboxylase (EC 4.1.1.65): Bos taurus PISD (Q58DH2)
62. H2O + Phosphatidylcholine <-> Choline phosphate + 1,2-Diacyl-sn-glycerol
   phospholipase C (EC 3.1.4.3): Bacillus cereus plc (P09598)
63. H2O + O2 + Sarcosine <-> Glycine + H2O2 + Formaldehyde
   With oxygen as acceptor (EC 1.5.3): Escherichia coli solA (P40874)
64. Pyruvate + L-Serine <-> L-Alanine + 3-Hydroxypyruvate
   serine---pyruvate transaminase (EC 2.6.1.51): Arabidopsis thaliana AGT1 (Q56YA5); Canis familiaris; Felis silvestris catus AGXT (P41689); Mus musculus Agxt (O35423); Rattus norvegicus Agxt (P09139)
   cofactors: Pyridoxal phosphate
65. L-Serine <-> D-Serine
   alanine racemase (EC 5.1.1.1): Geobacillus stearothermophilus alr (P10724); Streptomyces lavendulae
   serine racemase (EC 5.1.1.18): Homo sapiens SRR (Q9GZT4); Pyrococcus horikoshii PH0782 (O58478); Rattus norvegicus Srr (Q76EQ0)
   activators (+): ATP; Mg2+
   inhibitors (-): Malonate
   cofactors: Pyridoxal phosphate
66. L-Serine + Glyoxylate <-> Glycine + 3-Hydroxypyruvate
   serine---glyoxylate transaminase (EC 2.6.1.45): Arabidopsis thaliana AGT1 (Q56YA5); Hyphomicrobium methylovorum sgaA (O08374)
   cofactors: Pyridoxal phosphate
67. L-Serine <-> Pyruvate + NH3
   diaminopropionate ammonia-lyase (EC 4.3.1.15): Escherichia coli ygeX (P66899); Salmonella typhimurium dpaL (P40817)
   L-serine ammonia-lyase (EC 4.3.1.17): Delftia sp. dthadh (B2DFG5); Escherichia coli tdcB (P0AGF6); Homo sapiens SDS (P20132), SDSL (Q96GA7); Rattus norvegicus Sds (P09367); Schizosaccharomyces pombe sry1 (O59791)
   tryptophanase (EC 4.1.99.1): Proteus vulgaris tnaA (P28796)
   threonine synthase (EC 4.2.3.1): Escherichia coli thrC (P00934)
   activators (+): AMP; Reduced glutathione
   cofactors: Pyridoxal phosphate
68. 2-Amino-3-oxoadipate <-> CO2 + 5-Aminolevulinate
69. L-Alanine + Glyoxylate <-> Pyruvate + Glycine
   alanine---glyoxylate transaminase (EC 2.6.1.44): Arabidopsis thaliana AGT1 (Q56YA5); Canis familiaris; Felis silvestris catus; Homo sapiens AGXT (P21549); Mus musculus; Rattus norvegicus Agxt (P09139); Saccharomyces cerevisiae AGX1 (P43567)
   serine---glyoxylate transaminase (EC 2.6.1.45): Arabidopsis thaliana AGT1 (Q56YA5)
   kynurenine---oxoglutarate transaminase (EC 2.6.1.7): Homo sapiens AADAT (Q8N5Z0)
   4-aminobutyrate---pyruvate transaminase (EC 2.6.1.96): Arabidopsis thaliana POP2 (Q94CE5)
   cofactors: Pyridoxal phosphate
70. ATP + Lombricine <-> ADP + N-Phospholombricine
71. L-2,4-Diaminobutanoate <-> CO2 + 1,3-Diaminopropane
   diaminobutyrate decarboxylase (EC 4.1.1.86): Vibrio cholerae
   cofactors: Pyridoxal phosphate
72. L-Threonine <-> Glycine + Acetaldehyde
   low-specificity L-threonine aldolase (EC 4.1.2.48): Arabidopsis thaliana THA2 (Q9FPH3); Saccharomyces cerevisiae GLY1 (P37303)
   glycine hydroxymethyltransferase (EC 2.1.2.1): Plasmodium vivax A5K8L9
   cofactors: Pyridoxal phosphate
73. NAD+ + L-Threonine <-> NADH + H+ + 2-Amino-acetoacetate
   L-threonine 3-dehydrogenase (EC 1.1.1.103): Gallus gallus
   L-serine 3-dehydrogenase (NAD+) (EC 1.1.1.387): Pseudomonas aeruginosa
74. L-Threonine + NADP+ <-> H+ + NADPH + L-2-Amino-3-oxobutanoate
   L-threonine 3-dehydrogenase (EC 1.1.1.103): Pyrococcus horikoshii tdh (O58389)
75. NAD+ + L-Threonine <-> NADH + H+ + L-2-Amino-3-oxobutanoate
   L-threonine 3-dehydrogenase (EC 1.1.1.103): Capra hircus; Escherichia coli tdh (P07913); Flavobacterium frigidimaris ltd (Q8KZM4); Gallus gallus; Pyrococcus horikoshii tdh (O58389)
   inhibitors (-): ADPribose; Methylglyoxal; Pyruvate
76. L-Threonine <-> NH3 + 2-Oxobutyrate
   L-serine ammonia-lyase (EC 4.3.1.17): Rattus norvegicus Sds (P09367)
   threonine ammonia-lyase (EC 4.3.1.19): Arabidopsis thaliana OMR1 (Q9ZSS6); Bacillus subtilis ilvA (P37946); Escherichia coli tdcB (P0AGF6); Homo sapiens SDS (P20132), SDSL (Q96GA7); Salmonella typhimurium tdcB (P11954)
   activators (+): AMP; CMP; K+; Reduced glutathione; Valine
   inhibitors (-): Isoleucine
   cofactors: Pyridoxal phosphate
77. 5,6,7,8-Tetrahydrofolate + S-Aminomethyldihydrolipoylprotein <-> NH3 + 5,10-Methylenetetrahydrofolate + Dihydrolipoylprotein
78. H+ + NADPH + Methylglyoxal <-> NADP+ + Hydroxyacetone
   sepiapterin reductase (EC 1.1.1.153): Rattus norvegicus Spr (P18297)
   With NAD(+) or NADP(+) as acceptor (EC 1.1.1): Arabidopsis thaliana AKR4C8 (O80944), AKR4C9 (Q0PGJ6), ChlADR1 (Q9FZ42), ChlADR2 (Q9SQR2), SDR2b (Q9ZUH5); Bacillus subtilis yhdN (P80874); Escherichia coli dkgB (P30863), yeaE (P76234), ydjG (P77256), gpr (Q46851), dkgA (Q46857)
   alcohol dehydrogenase (NADP+) (EC 1.1.1.2): Gallus gallus; Homo sapiens AKR1A1 (P14550)
   aldehyde reductase (EC 1.1.1.21): Cryptococcus flavus; Gallus gallus; Homo sapiens AKR1B1 (P15121)
   alcohol dehydrogenase (EC 1.1.1.1): Pyrococcus furiosus adhA (O73949)
   trans-1,2-dihydrobenzene-1,2-diol dehydrogenase (EC 1.3.1.20): Canis familiaris DHDH (Q9TV68); Macaca fuscata fuscata DHDH (Q7JK39)
   Succinic semialdehyde reductase (EC 1.1.1.n11): Mus musculus Akr7a2 (Q8CG76)
79. ATP + D-Glycerate <-> 2-Phospho-D-glycerate + ADP
   glycerate 2-kinase (EC 2.7.1.165): Escherichia coli garK (P23524); Picrophilus torridus gck (Q6KZ25)
   Phosphotransferases with an alcohol group as acceptor (EC 2.7.1): Thermotoga maritima
   cofactors: Mg2+
80. NADP+ + D-Glycerate <-> H+ + NADPH + 3-Hydroxypyruvate
   hydroxypyruvate reductase (EC 1.1.1.81): Bos taurus; Escherichia coli ghrB (P37666), ghrA (P75913); Rattus norvegicus Grhpr (B0BN46); Spinacia oleracea; Zea mays
   ketol-acid reductoisomerase (EC 1.1.1.86): Escherichia coli ilvC (P05793)
   glyoxylate reductase (NADP+) (EC 1.1.1.79): Saccharomyces cerevisiae
   cofactors: Mg2+
81. ATP + D-Glycerate <-> ADP + 3-Phospho-D-glycerate
   glycerate kinase (EC 2.7.1.31): Homo sapiens; Pisum sativum; Rattus norvegicus Glyctk (Q0VGK3); Secale cereale; Spinacia oleracea
   inhibitors (-): 2-Phospho-D-glycerate; Glycolate
   cofactors: Mg2+
82. NAD+ + D-Glycerate <-> NADH + H+ + 3-Hydroxypyruvate
   L-lactate dehydrogenase (EC 1.1.1.27): Geobacillus stearothermophilus ldh (P00344)
   hydroxypyruvate reductase (EC 1.1.1.81): Bos taurus; Rattus norvegicus Grhpr (B0BN46)
   inhibitors (-): NADP+
83. H2O + Phosphatidylethanolamine <-> Ethanolamine phosphate + 1,2-Diacyl-sn-glycerol
   phospholipase C (EC 3.1.4.3): Bacillus cereus plc (P09598)
   cofactors: Zn2+
84. NADH + H+ + 3-Hydroxypyruvate <-> NAD+ + Glycerate
   Acting on the CH-OH group of donors (EC 1.1): Enterococcus faecalis
   L-lactate dehydrogenase (EC 1.1.1.27): Homo sapiens; Plasmodium falciparum; Toxoplasma gondii
   hydroxypyruvate reductase (EC 1.1.1.81): Blautia hydrogenotrophica hpr (C0CMQ8); Bos taurus; Hyphomicrobium methylovorum Q59463
   D-lactate dehydrogenase (EC 1.1.1.28): Lactobacillus pentosus P26298; Lactobacillus plantarum
   glyoxylate reductase (EC 1.1.1.26): Thermococcus litoralis gyaR (Q9C4M5)
   glycerate dehydrogenase (EC 1.1.1.29): Spinacia oleracea; Zea mays
   L-serine 3-dehydrogenase (NAD+) (EC 1.1.1.387): Pseudomonas aeruginosa
   inhibitors (-): Dihydroxyfumarate
85. D-Serine <-> Pyruvate + NH3
   diaminopropionate ammonia-lyase (EC 4.3.1.15): Escherichia coli ygeX (P66899); Salmonella typhimurium dpaL (P40817)
   D-serine ammonia-lyase (EC 4.3.1.18): Delftia sp. dthadh (B2DFG5); Saccharomyces cerevisiae DSD1 (P53095)
   cofactors: Zn2+
86. NAD+ + Dihydrolipoylprotein <-> NADH + H+ + Lipoylprotein
   dihydrolipoyl dehydrogenase (EC 1.8.1.4): Pisum sativum LPD (P31023)
87. NADP+ + Dihydrolipoylprotein <-> H+ + NADPH + Lipoylprotein
88. H2O + 3-Phospho-D-glycerate <-> Phosphate + D-Glycerate
89. 3-Phospho-D-glycerate <-> 2-Phospho-D-glycerate
   phosphoglycerate mutase (2,3-diphosphoglycerate-dependent) (EC 5.4.2.11): Escherichia coli gpmA (P62707); Gallus gallus; Mus musculus; Oryctolagus cuniculus; Saccharomyces cerevisiae GPM1 (P00950); Schizosaccharomyces pombe gpm1 (P36623); Sus scrofa; Thermoplasma acidophilum Ta1347 (Q9HIJ2); Zymomonas mobilis gpmA (P30798)
   phosphoglycerate mutase (2,3-diphosphoglycerate-independent) (EC 5.4.2.12): Archaeoglobus fulgidus apgM1 (O28523); Bacillus subtilis; Brugia malayi; Caenorhabditis elegans; Escherichia coli gpmI (P37689); Geobacillus stearothermophilus; Onchocerca volvulus; Plasmodium falciparum; Triticum aestivum; Trypanosoma brucei PGAM (Q9NG18); Ustilago maydis UMAG_05339 (A0A0D1CH83); Zea mays P30792
   activators (+): 2,3-Bisphospho-D-glycerate; 2,3-Bisphosphoglycerate; Mn2+
   inhibitors (-): Vanadate
   cofactors: 2,3-Bisphospho-D-glycerate; 2,3-Bisphosphoglycerate
90. NAD+ + 3-Phospho-D-glycerate <-> NADH + H+ + 3-Phosphohydroxypyruvate
   phosphoglycerate dehydrogenase (EC 1.1.1.95): Arabidopsis thaliana PGDH2 (O04130), PGDH1 (O49485), PGDH3 (Q9LT69); Escherichia coli serA (P0A9T0); Homo sapiens PHGDH (O43175)